Ubiquinone biosynthesis in Brucella melitensis biotype 2 (strain ATCC 23457)

Class: Cofactor biosynthesis

Member: Ubiquinone/menaquinone biosynthesis C-methyltransferase UbiE, gene ubiE (BMEA_B1053), UniProt C0RMK3, EC 2.1.1.163, 2.1.1.201
  a 2-demethylmenaquinol + S-adenosyl-L-methionine = a menaquinol + S-adenosyl-L-homocysteine + H(+) [RHEA:42640]
  a 2-methoxy-6-(all-trans-polyprenyl)benzene-1,4-diol + S-adenosyl-L-methionine = a 5-methoxy-2-methyl-3-(all-trans-polyprenyl)benzene-1,4-diol + S-adenosyl-L-homocysteine + H(+) [RHEA:28286]
  Function: Methyltransferase required for the conversion of demethylmenaquinol (DMKH2) to menaquinol (MKH2) and the conversion of 2-polyprenyl-6-methoxy-1,4-benzoquinol (DDMQH2) to 2-polyprenyl-3-methyl-6-methoxy-1,4-benzoquinol (DMQH2).
  Evidence for the pathway: by sequence model
Member: Ubiquinone biosynthesis O-methyltransferase, gene ubiG (BMEA_A1926), UniProt C0RFB8, EC 2.1.1.222, 2.1.1.64
  a 3-demethylubiquinol + S-adenosyl-L-methionine = a ubiquinol + S-adenosyl-L-homocysteine + H(+) [RHEA:44380]
  a 3-(all-trans-polyprenyl)benzene-1,2-diol + S-adenosyl-L-methionine = a 2-methoxy-6-(all-trans-polyprenyl)phenol + S-adenosyl-L-homocysteine + H(+) [RHEA:31411]
  Function: O-methyltransferase that catalyzes the 2 O-methylation steps in the ubiquinone biosynthetic pathway.
  Evidence for the pathway: by sequence model
